Pathway figure: Interactions between the renin–angiotensin, complement and kallikrein–kinin systems on the vascular wall
Paper: Crosstalk between the renin–angiotensin, complement and kallikrein–kinin systems in inflammation. Zivile Bekassy, et al. Nat Rev Immunol. 2021 Nov 10 ;22(7):411-428. PMC8579187, F4
Candidate Homo sapiens genes, from OCR of the figure and alias matching: MASP1, MASP2, C1S, ACE2, ACE, C7, C6, C9

Caption: a | Joint pathways of the renin–angiotensin system (RAS), complement system and kallikrein–kinin system (KKS) on the endothelium. Certain components of the complement system and the KKS bind to the same surface receptor, the globular head of C1q receptor (gC1qR). It can bind C1q or, in complex with cytokeratin 1 (CK1), it binds high-molecular-weight kininogen (HK) and plasma prekallikrein (PPK). C1 inhibitor is a common inhibitor of plasma kallikrein, activated factor XII (FXIIa), mannose-binding lectin (MBL) serine proteases (MASPs), C1s and C1r. Plasma kallikrein cleaves HK, releasing bradykinin. In vitro it was also shown to cleave complement factor B (FB) and C3; however, this has not been confirmed in vivo. Renin cleaves both angiotensinogen into angiotensin I (Ang I) and C3 into C3a and C3b allowing formation of more C3bBb. Angiotensin-converting enzyme (ACE) degrades bradykinin to metabolites and also converts Ang I to Ang II. Red lines depict inhibition, green arrows indicate that autoactivation of a protein can occur, blue arrows indicate enzymatic activity (dashed if shown only in vitro) and black arrows point to cleavage products. b | Mechanisms of vascular permeability and leakage induced by the RAS, the KKS and the complement system. Vascular permeability via the RAS is induced by Ang II signalling via Ang II type 1 receptor (AT1R). In the KKS, vasopermeability is associated with bradykinin and desArg9-bradykinin signalling via the receptors B2R and B1R, respectively, and in the complement system with C5a signalling via the C5a receptor (C5aR1) and deposition of C5b-9 within the cell membrane. c | Mechanisms of endothelial cell injury, thrombosis, vasopermeability/oedema and inflammation induced by the RAS, the KKS/contact system and the complement system during severe acute respiratory syndrome coronavirus 2 (SARS-CoV-2) infection. After binding to pulmonary epithelial cells via surface-expressed ACE2, SARS-CoV-2 undergoes endocytosis, thereby reducing the amount of ACE2 on cell surfaces. This creates an imbalance in the RAS with increased activation of the canonical pathway. ACE2 inactivates desArg9-bradykinin. Decreased levels of ACE2 therefore increase desArg9-bradykinin levels and signalling via B1R in the KKS, leading to inflammation. SARS-CoV-2 interacts with C1 inhibitor, the level of which was found to be reduced in bronchoalveolar lavage fluid from patients with COVID-19 (ref.). Downregulation of C1 inhibitor will allow activation of the classical and lectin pathways of the complement system, and the nucleocapsid proteins of SARS-CoV and SARS-CoV-2 were shown to bind to MASP2 and initiate the lectin pathway of the complement system. The KKS/contact system is also activated because C1 inhibitor inhibits activated factor XII (FXIIa). Furthermore, activated FXII cleaves C1r, activating the classical pathway of the complement system. Endothelial cells become injured through excess activation of the three pathways. Endothelial cell activation leads to increased vascular permeability (as shown in part b), resulting in pulmonary oedema. Ang II, C3a and C5a as well as the kinin effectors bradykinin and desArg9-bradykinin promote neutrophil recruitment and inflammation. Neutrophil proteases can further activate the KKS by cleavage of HK. As listed in Table , effectors of the KKS and FXII, effectors of the RAS canonical pathway and of the complement system induce thrombosis. uPAR, urokinase plasminogen activator receptor.
